Pathway figure: Regulatory networks of the Hippo signaling pathway in cancer development
Paper: The regulatory networks of the Hippo signaling pathway in cancer development. Maonan Wang, et al. J Cancer. 2021;12(20):6216-6230. PMC8425214, F2
Possible Homo sapiens genes, matched automatically to the figure's text: AMOT, ATF4, SIAH1, SIAH2, ST2, SAV1, LATS1, RHO, USP9X

Caption: The upstream regulatory network of the Hippo signaling pathway. Cell junction related proteins are located on the cell membrane. Mainly divided into tight junctions (TJs) and adhesive connections (AJs). Ubiquitin specific peptidase 9 X-linked (USP9X) in the ubiquitin-specific protease family (DUBs) could bind to and deubiquitinate angiomotin (AMOT). FAT atypical cadherin 1 (FAT) is the first transmembrane receptor identified to affect the expression of the Hippo pathway, and it is also a transmembrane apex determinant. The mechanism by which FAT affects the expression of the Hippo pathway depends on the relationship between FAT and Expande (Ex).
